Candidate Homo sapiens genes, from OCR of the figure and alias matching: TOX3, CAT, PRX

Caption: Model illustrating the development of necrotrophic effector-triggered susceptibility (NETS) in a compatible interaction and PAMP-triggered immunity (PTI) in an incompatible interaction with the participation of NEs SnToxA, SnTox1 and SnTox3 and enzymes of redox metabolism of the host plant (NADPH-oxidases localized on the plasmallema also known as respiratory burst oxidase homologs (RBOHs), peroxidases (POD) superoxide dismutase (SOD) and catalase (CAT)) in the S. nodorum–T. aestivum pathosystem. Legend: Ch—chitin, ERF1—transcription factor Ethylene responsive factor 1, NPR1—Nonexpressor of PR Genes1, TaPrx—gene encoding anionic peroxidase, —positive regulation, —negative regulation, ???—unknown signal transduction pathway.
Paper: Reactive Oxygen Species in Host Plant Are Required for an Early Defense Response against Attack of Stagonospora nodorum Berk. Necrotrophic Effectors SnTox. Svetlana Veselova, et al. Plants (Basel). 2021 Aug;10(8):1586. PMC8398409, F6
Pathway figure: Reactive Oxygen Species in Host Plant Are Required for an Early Defense Response against Attack of Stagonospora nodorum Berk. Necrotrophic Effectors SnTox
